PP-Dol(-a1)GlcNAc(4-b1)GlcNAc(4-b1)Man[(6-a1)Man[(6-a1)Man(2-a1)Man](3-a1)Man(2-a1)Man](3-a1)Man(2-a1)Man(2-a1)Man(3-a1)Glc(3-a1)Glc(2-a1)Glc (cpd30294) in ModelSEED biochemistry

Formed in:
- Dolichyl beta-D-glucosyl phosphate + PP-Dol(-a1)GlcNAc(4-b1)GlcNAc(4-b1)Man[(6-a1)Man[(6-a1)Man(2-a1)Man](3-a1)Man(2-a1)Man](3-a1)Man(2-a1)Man(2-a1)Man(3-a1)Glc(3-a1)Glc <=> H+ + Dolichyl phosphate + PP-Dol(-a1)GlcNAc(4-b1)GlcNAc(4-b1)Man[(6-a1)Man[(6-a1)Man(2-a1)Man](3-a1)Man(2-a1)Man](3-a1)Man(2-a1)Man(2-a1)Man(3-a1)Glc(3-a1)Glc(2-a1)Glc (rxn35290)
Consumed in:
- protein-linked asparagine residue (N-glycosylation site) + PP-Dol(-a1)GlcNAc(4-b1)GlcNAc(4-b1)Man[(6-a1)Man[(6-a1)Man(2-a1)Man](3-a1)Man(2-a1)Man](3-a1)Man(2-a1)Man(2-a1)Man(3-a1)Glc(3-a1)Glc(2-a1)Glc <=> 3 H+ + Dolichyl diphosphate + Asn(-b1)GlcNAc(4-b1)GlcNAc(4-b1)Man[(6-a1)Man[(6-a1)Man(2-a1)Man](3-a1)Man(2-a1)Man](3-a1)Man(2-a1)Man(2-a1)Man(3-a1)Glc(3-a1)Glc(2-a1)Glc (rxn35286)